AIM7 (SGD:S000002470)
Organism: Saccharomyces cerevisiae S288C
Type: Gene Ontology causal activity model

Annotated activities:
- AIM7 acts in actin filament debranching [direct assay: PMID 20362448]
- AIM7 acts in negative regulation of Arp2/3 complex-mediated actin nucleation [direct assay: PMID 20362448]
Other statements:
- AIM7 (located in actin cortical patch) [direct assay: PMID 20362448]
- AIM7 (located in cytoplasm) [high throughput direct assay: PMID 14562095]
- AIM7 (located in nucleus) [high throughput direct assay: PMID 14562095]